A schematic diagram elucidating the potential mechanism underlying the synergistic effect of bevacizumab (Bv) on 5‐FU
Bevacizumab‐enhanced antitumor effect of 5‐fluorouracil via upregulation of thymidine phosphorylase through vascular endothelial growth factor A/vascular endothelial growth factor receptor 2‐specificity protein 1 pathway. Wenyue Liu, et al. Cancer Sci. 2018 Oct;109(10):3294-3304. PMC6172063, Figure 8

A schematic diagram elucidating the potential mechanism underlying the synergistic effect of bevacizumab (Bv) on 5‐FU. Bv increased TP expression, which could facilitate VEGFA secretion and promote tumor angiogenesis. However, in tumor cells, elevated TP by Bv can drive 5‐FU metabolic activation forward and damage DNA synthesis. In contrast, the promotion of angiogenesis or resistance by TP may be diminished. This suggests the superiority of Bv in combination with fluoropyrimidine drugs compared to other chemotherapeutic drugs
